Pathway figure: Exendin-4 and eldecalcitol synergistically promote osteogenic differentiation of bone marrow mesenchymal stem cells through M2 macrophages polarization via PI3K/AKT pathway
Paper: Exendin-4 and eldecalcitol synergistically promote osteogenic differentiation of bone marrow mesenchymal stem cells through M2 macrophages polarization via PI3K/AKT pathway. Yupu Lu, et al. Stem Cell Res Ther. 2022;13:113. PMC8935829, F7

Caption: Ex-4 and ED-71 synergistically promote osteogenic differentiation of BMSCs through M2 macrophages polarization via PI3K/AKT pathway. Ex-4 and ED-71 synergistically activate the PI3K/AKT signaling pathway to polarize macrophages into M2, thereby producing a large amount of TGF-β1. Subsequently, BMSCs migrate and undergo osteogenic differentiation under the action of TGF-β1. In addition, the combination of these two drugs can synergistically reduce blood glucose levels to indirectly improve diabetic osteoporosis. Ex-4 Exendin-4, ED-71 Eldecalcitol, GLP-1R glucagon like peptide-1 receptor, VDR vitamin D receptor, PI3K phosphatidylinositol 3-kinase, AKT protein kinase B, TGF-β1 Transforming growth factor-β1, BMSCs bone marrow mesenchymal stem cells, ALP alkaline phosphatase, Col I collagen I
